Text mining of the figure suggests these Homo sapiens genes: PIK3CG, PRKAG2, TERT, PRKAB2, TP53, PIK3R3, PRKAG1, PRKAG3, PIK3CD, PRKAA1, PRKAB1, AKT1, PIK3R5, AKT2, PRKAA2, PIK3R4, AKT3, PIK3CB, PIK3R6, PIK3CA

Caption: Signaling pathways regulating autophagy and their inhibitors. Autophagy is a catabolic process that results in the autophagosomic-lysosomal degradation of bulk cytoplasmic contents. The kinase mTOR is a critical regulator of autophagy induction, with activated mTOR (PI3K/Akt) suppressing autophagy. AMPK-signaling negatively regulates mTOR signaling therefore promoting autophagy. ROS stress is an important inducer and regulator of autophagy generated by reduced oxidative phosphorylation and increased glycolysis. Nuclear 53 induces autophagy through transcriptional regulation of multiple genes whereas cytoplasmic p53 inhibits autophagy by blocking the mTOR pathway. Autophagy inhibitors chloroquine (HCQ/CQ) and metformin are under clinical investigation. Many chemotherapy/radiation therapies induce autophagy through ROS, inhibition of the mTOR pathway or nuclear p53 whereas PI3K/mTor inhibitors or rapamycin analogues specifically block the mTOR signaling pathway leading to autophagy.
Paper: Targeting Metabolism and Autophagy in the Context of Haematologic Malignancies. Versha Banerji, et al. Int J Cell Biol. 2012;2012:595976. PMC3399452, F2
Pathway figure: Signaling pathways regulating autophagy and their inhibitors
